LHFPL tetraspan proteins
Organism: Homo sapiens
Source: HGNC, mainclass

Members (7):
- LHFPL1, LHFPL2, LHFPL3, LHFPL4, LHFPL5, LHFPL6, LHFPL7